Reaction: H2O + 5-Amino-6-(5'-phosphoribitylamino)uracil <-> Phosphate + 4-(1-D-Ribitylamino)-5-amino-2,6-dihydroxypyrimidine (SABIO-RK)

Bacillus subtilis: 5-amino-6-(5-phospho-D-ribitylamino)uracil phosphatase (EC 3.1.3.104). Source: Catalysis of an Essential Step in Vitamin B2 Biosynthesis by a Consortium of Broad Spectrum Hydrolases (PMID 26316208).
  5-Amino-6-(5'-phosphoribitylamino)uracil + H2O => Phosphate + 4-(1-D-Ribitylamino)-5-amino-2,6-dihydroxypyrimidine; activated by Mg2+
  values for wildtype N-terminal His6-tagged, pH 8.0, 23.0 °C: Km(5-Amino-6-(5'-phosphoribitylamino)uracil) 5.4e-05 M, kcat(5-Amino-6-(5'-phosphoribitylamino)uracil) 5.567 s^-1
  values for wildtype, pH 8.0, 23.0 °C: Km(5-Amino-6-(5'-phosphoribitylamino)uracil) 8.1e-05 M, Km(5-Amino-6-(5'-phosphoribitylamino)uracil) 2.1e-05 M, kcat(5-Amino-6-(5'-phosphoribitylamino)uracil) 0.8833 s^-1, kcat(5-Amino-6-(5'-phosphoribitylamino)uracil) 0.65 s^-1
Bacillus subtilis: 5-amino-6-(5-phospho-D-ribitylamino)uracil phosphatase (EC 3.1.3.104), yfnB (O06480). Source: Catalysis of an Essential Step in Vitamin B2 Biosynthesis by a Consortium of Broad Spectrum Hydrolases (PMID 26316208).
  5-Amino-6-(5'-phosphoribitylamino)uracil + H2O => 4-(1-D-Ribitylamino)-5-amino-2,6-dihydroxypyrimidine + Phosphate; activated by Mg2+
  values for wildtype N-terminal His6-tagged, pH 8.0, 23.0 °C: Km(5-Amino-6-(5'-phosphoribitylamino)uracil) 5.4e-05 M, kcat(5-Amino-6-(5'-phosphoribitylamino)uracil) 5.567 s^-1
  values for wildtype, pH 8.0, 23.0 °C: Km(5-Amino-6-(5'-phosphoribitylamino)uracil) 8.1e-05 M, Km(5-Amino-6-(5'-phosphoribitylamino)uracil) 2.1e-05 M, kcat(5-Amino-6-(5'-phosphoribitylamino)uracil) 0.8833 s^-1, kcat(5-Amino-6-(5'-phosphoribitylamino)uracil) 0.65 s^-1
Bacillus subtilis: 5-amino-6-(5-phospho-D-ribitylamino)uracil phosphatase (EC 3.1.3.104), ntdB (O07565). Source: Catalysis of an Essential Step in Vitamin B2 Biosynthesis by a Consortium of Broad Spectrum Hydrolases (PMID 26316208).
  5-Amino-6-(5'-phosphoribitylamino)uracil + H2O => 4-(1-D-Ribitylamino)-5-amino-2,6-dihydroxypyrimidine + Phosphate; activated by Mg2+
  values for wildtype N-terminal His6-tagged, pH 8.0, 23.0 °C: Km(5-Amino-6-(5'-phosphoribitylamino)uracil) 5.4e-05 M, kcat(5-Amino-6-(5'-phosphoribitylamino)uracil) 5.567 s^-1
  values for wildtype, pH 8.0, 23.0 °C: Km(5-Amino-6-(5'-phosphoribitylamino)uracil) 8.1e-05 M, Km(5-Amino-6-(5'-phosphoribitylamino)uracil) 2.1e-05 M, kcat(5-Amino-6-(5'-phosphoribitylamino)uracil) 0.8833 s^-1, kcat(5-Amino-6-(5'-phosphoribitylamino)uracil) 0.65 s^-1
Bacillus subtilis: 5-amino-6-(5-phospho-D-ribitylamino)uracil phosphatase (EC 3.1.3.104), ycsE (P42962). Source: Catalysis of an Essential Step in Vitamin B2 Biosynthesis by a Consortium of Broad Spectrum Hydrolases (PMID 26316208).
  H2O + 5-Amino-6-(5'-phosphoribitylamino)uracil => 4-(1-D-Ribitylamino)-5-amino-2,6-dihydroxypyrimidine + Phosphate; activated by Mg2+; recombinant; pH 8, 23 °C; kcat 5.567 ± 0.2333 s^-1, Vmax 0.0002 ± 1.667e-05 mol s^-1 g^-1, concentration(5-Amino-6-(5'-phosphoribitylamino)uracil) 4e-06 to 0.0003 M, Km(5-Amino-6-(5'-phosphoribitylamino)uracil) 5.4e-05 ± 4e-06 M, concentration(Mg2+) 0.005 M, concentration(unknown compound) 5e-08 to 5e-07 M
  5-Amino-6-(5'-phosphoribitylamino)uracil + H2O => Phosphate + 4-(1-D-Ribitylamino)-5-amino-2,6-dihydroxypyrimidine; activated by Fe2+
  5-Amino-6-(5'-phosphoribitylamino)uracil + H2O => 4-(1-D-Ribitylamino)-5-amino-2,6-dihydroxypyrimidine + Phosphate; activated by Mn2+
  5-Amino-6-(5'-phosphoribitylamino)uracil + H2O => 4-(1-D-Ribitylamino)-5-amino-2,6-dihydroxypyrimidine + Phosphate; activated by Ni2+
  5-Amino-6-(5'-phosphoribitylamino)uracil + H2O => 4-(1-D-Ribitylamino)-5-amino-2,6-dihydroxypyrimidine + Phosphate; activated by Ca2+
  5-Amino-6-(5'-phosphoribitylamino)uracil + H2O => 4-(1-D-Ribitylamino)-5-amino-2,6-dihydroxypyrimidine + Phosphate; activated by Zn2+
  H2O + 5-Amino-6-(5'-phosphoribitylamino)uracil => 4-(1-D-Ribitylamino)-5-amino-2,6-dihydroxypyrimidine + Phosphate; activated by Ba2+
  H2O + 5-Amino-6-(5'-phosphoribitylamino)uracil => Phosphate + 4-(1-D-Ribitylamino)-5-amino-2,6-dihydroxypyrimidine; activated by Cd2+
  H2O + 5-Amino-6-(5'-phosphoribitylamino)uracil => 4-(1-D-Ribitylamino)-5-amino-2,6-dihydroxypyrimidine + Phosphate; activated by Cu2+
Bacillus subtilis: 5-amino-6-(5-phospho-D-ribitylamino)uracil phosphatase (EC 3.1.3.104), yxeH (P54947). Source: Catalysis of an Essential Step in Vitamin B2 Biosynthesis by a Consortium of Broad Spectrum Hydrolases (PMID 26316208).
  H2O + 5-Amino-6-(5'-phosphoribitylamino)uracil => 4-(1-D-Ribitylamino)-5-amino-2,6-dihydroxypyrimidine + Phosphate; activated by Mg2+
  values for wildtype N-terminal His6-tagged, pH 8.0, 23.0 °C: Km(5-Amino-6-(5'-phosphoribitylamino)uracil) 5.4e-05 M, kcat(5-Amino-6-(5'-phosphoribitylamino)uracil) 5.567 s^-1
  values for wildtype, pH 8.0, 23.0 °C: Km(5-Amino-6-(5'-phosphoribitylamino)uracil) 8.1e-05 M, Km(5-Amino-6-(5'-phosphoribitylamino)uracil) 2.1e-05 M, kcat(5-Amino-6-(5'-phosphoribitylamino)uracil) 0.8833 s^-1, kcat(5-Amino-6-(5'-phosphoribitylamino)uracil) 0.65 s^-1
Bacillus subtilis: 5-amino-6-(5-phospho-D-ribitylamino)uracil phosphatase (EC 3.1.3.104), yitU (P70947). Source: Catalysis of an Essential Step in Vitamin B2 Biosynthesis by a Consortium of Broad Spectrum Hydrolases (PMID 26316208).
  5-Amino-6-(5'-phosphoribitylamino)uracil + H2O => Phosphate + 4-(1-D-Ribitylamino)-5-amino-2,6-dihydroxypyrimidine; activated by Mg2+; recombinant; pH 8, 23 °C; concentration(Mg2+) 0.005 M, Vmax 2.833e-05 ± 6.667e-06 mol s^-1 g^-1, concentration(unknown compound) 5e-08 to 5e-07 M, concentration(5-Amino-6-(5'-phosphoribitylamino)uracil) 4e-06 to 0.0003 M, Km(5-Amino-6-(5'-phosphoribitylamino)uracil) 8.1e-05 ± 6e-06 M, kcat 0.8833 ± 0.2 s^-1
Bacillus subtilis: 5-amino-6-(5-phospho-D-ribitylamino)uracil phosphatase (EC 3.1.3.104), ywtE (P96741). Source: Catalysis of an Essential Step in Vitamin B2 Biosynthesis by a Consortium of Broad Spectrum Hydrolases (PMID 26316208).
  H2O + 5-Amino-6-(5'-phosphoribitylamino)uracil => Phosphate + 4-(1-D-Ribitylamino)-5-amino-2,6-dihydroxypyrimidine; activated by Mg2+; recombinant; pH 8, 23 °C; concentration(5-Amino-6-(5'-phosphoribitylamino)uracil) 4e-06 to 0.0003 M, Km(5-Amino-6-(5'-phosphoribitylamino)uracil) 2.1e-05 ± 3e-06 M, kcat 0.65 ± 0.05 s^-1, concentration(Mg2+) 0.005 M, concentration(unknown compound) 5e-08 to 5e-07 M, Vmax 1.15e-05 ± 1.833e-06 mol s^-1 g^-1